Hsd3b5, hydroxy-delta-5-steroid dehydrogenase, 3 beta- and steroid delta-isomerase 5 (Mus musculus)

Lipid-related gene in the LIPID MAPS Proteome Database (LMP000371). Gene ID 15496. UniProt Q61694.

Synonyms: -
Alternate names: 3 beta-hydroxysteroid dehydrogenase type 5; 3(beta)HSDV; 3-beta-HSD V; progesterone reductase; 3 beta-hydroxysteroid dehydrogenase type V; 3-beta-hydroxy-5-ene steroid dehydrogenase; hydroxysteroid dehydrogenase-5, delta<5>-3-beta; NADPH-dependent 3-beta-hydroxy-Delta(5)-steroid dehydrogenase
Map Location: 3 F2.2 3
EC Number: 1.1.1.-
Catalytic Activity: 3-beta-hydroxy-Delta(5)-steroid + NADP(+) = 3- oxo-Delta(5)-steroid + NADPH.
Function: The 3-beta-HSD enzymatic system plays a crucial role in the biosynthesis of all classes of hormonal steroids. HSD V can only catalyze the conversion of dihydrotestosterone to 5 alpha- androstanediol in the presence of the cofactor NADPH. Does not function as a isomerase.
Pathway: Lipid metabolism; steroid biosynthesis.
Similarity: Belongs to the 3-beta-HSD family. {ECO:0000305}.
Subcellular Location: Endoplasmic reticulum membrane; Single-pass membrane protein. Mitochondrion membrane; Single-pass membrane protein.
Tissue Specificity: Expressed in the male liver, starting in late puberty.
KEGG pathways: Ovarian steroidogenesis; Steroid hormone biosynthesis
GO function: 3-beta-hydroxy-delta5-steroid dehydrogenase activity (IEA)
GO process: response to stilbenoid (IEP); steroid biosynthetic process (IEA)
GO component: endoplasmic reticulum (IEA); integral component of membrane (IEA); mitochondrial inner membrane (IDA); mitochondrion (IDA)
Domains: 3-beta hydroxysteroid dehydrogenase/isomerase; NAD(P)-binding domain